Organism: Arabidopsis thaliana
EC: 1.2.1.38

Reactions catalysed
N-Acetyl-L-glutamyl 5-phosphate + NADPH + Hydrogen Ion => N-Acetyl-L-glutamate 5-semialdehyde + Phosphate + NADP

Enzyme or complex: N-acetylglutamylphosphate reductase (Probable N-acetyl-gamma-glutamyl-phosphate reductase, chloroplastic, At2g19940, UniProt Q93Z70)